S 1 (combination)
Homo sapiens, Comparative Toxicogenomics Database, MeSH C079198

S 1 (combination) results in decreased expression of mRNA:
- CD34, FGF2, TEK (PMID 18607998)

S 1 (combination) results in increased expression of mRNA:
- DPYD, TYMP (PMID 18506536)
- SLC29A1 (PMID 18383843)

Interactions in context:
- ACAA1 protein results in increased susceptibility to S 1 (combination) (PMID 16734730)
- AGR2 protein results in increased susceptibility to S 1 (combination) (PMID 16734730)
- AKR1C3 protein results in increased susceptibility to S 1 (combination) (PMID 16734730)
- ALDH2 protein results in increased susceptibility to S 1 (combination) (PMID 16734730)
- ANXA8 protein results in decreased susceptibility to S 1 (combination) (PMID 16734730)
- ASL protein results in increased susceptibility to S 1 (combination) (PMID 16734730)
- [S 1 (combination) co-treated with Sirolimus] results in increased expression of CASP3 protein (PMID 19764996)
- [S 1 (combination) co-treated with temsirolimus] results in increased expression of CASP3 protein (PMID 19764996)
- CCN1 protein results in decreased susceptibility to S 1 (combination) (PMID 16734730)
- [S 1 (combination) co-treated with Sirolimus] results in increased expression of CDKN1A protein (PMID 19764996)
- [S 1 (combination) co-treated with temsirolimus] results in increased expression of CDKN1A protein (PMID 19764996)
- CIB1 protein results in increased susceptibility to S 1 (combination) (PMID 16734730)
- CLDN3 protein results in increased susceptibility to S 1 (combination) (PMID 16734730)
- CYP2A6 gene polymorphism affects the metabolism of S 1 (combination) (PMID 18212800)
- CYP2A6 gene polymorphism results in decreased susceptibility to [Cisplatin co-treated with S 1 (combination)] (PMID 21364592)
- DSE protein results in decreased susceptibility to S 1 (combination) (PMID 16734730)
- EPS8 protein results in increased susceptibility to S 1 (combination) (PMID 16734730)
- ERCC1 gene polymorphism affects the susceptibility to [Cisplatin co-treated with S 1 (combination)] (PMID 21364592)
- ETNK1 protein results in increased susceptibility to S 1 (combination) (PMID 16734730)
- FHL1 protein results in decreased susceptibility to S 1 (combination) (PMID 16734730)
- FUCA1 protein results in increased susceptibility to S 1 (combination) (PMID 16734730)
- GCLC protein results in increased susceptibility to S 1 (combination) (PMID 16734730)
- GPX2 protein results in increased susceptibility to S 1 (combination) (PMID 16734730)
- HDGFL3 protein results in decreased susceptibility to S 1 (combination) (PMID 16734730)
- HRAS protein results in decreased susceptibility to S 1 (combination) (PMID 16734730)
- ICAM3 protein results in increased susceptibility to S 1 (combination) (PMID 16734730)
- IL20RA protein results in increased susceptibility to S 1 (combination) (PMID 16734730)
- INPP1 protein results in increased susceptibility to S 1 (combination) (PMID 16734730)
- LGALS4 protein results in increased susceptibility to S 1 (combination) (PMID 16734730)
- LMO7 protein results in increased susceptibility to S 1 (combination) (PMID 16734730)
- MGAT4B protein results in increased susceptibility to S 1 (combination) (PMID 16734730)
- MYB protein results in increased susceptibility to S 1 (combination) (PMID 16734730)
- NET1 protein results in increased susceptibility to S 1 (combination) (PMID 16734730)
- PKD2 protein results in decreased susceptibility to S 1 (combination) (PMID 16734730)
- PKP2 protein results in increased susceptibility to S 1 (combination) (PMID 16734730)
- PRR13 protein results in increased susceptibility to S 1 (combination) (PMID 16734730)
- PRSS2 protein results in increased susceptibility to S 1 (combination) (PMID 16734730)
- PRSS3 protein results in increased susceptibility to S 1 (combination) (PMID 16734730)
- PTPN13 protein results in decreased susceptibility to S 1 (combination) (PMID 16734730)
- RAB40B protein results in increased susceptibility to S 1 (combination) (PMID 16734730)
- [S 1 (combination) results in increased expression of SLC29A1 mRNA] which results in increased uptake of Gemcitabine (PMID 18383843)
- SNRPF protein results in increased susceptibility to S 1 (combination) (PMID 16734730)
- TCF7L1 protein results in decreased susceptibility to S 1 (combination) (PMID 16734730)
- TFF1 protein results in increased susceptibility to S 1 (combination) (PMID 16734730)
- THBS1 protein results in decreased susceptibility to S 1 (combination) (PMID 16734730)
- TPBG protein results in decreased susceptibility to S 1 (combination) (PMID 16734730)
- TST protein results in increased susceptibility to S 1 (combination) (PMID 16734730)
- TYMS protein affects the susceptibility to [Gefitinib co-treated with S 1 (combination)] (PMID 18347146)
- USH1C protein results in increased susceptibility to S 1 (combination) (PMID 16734730)
- XPNPEP1 protein results in increased susceptibility to S 1 (combination) (PMID 16734730)

Effects on cell and tissue processes:
- S 1 (combination) promotes the reaction [Sirolimus results in increased apoptotic process] (PMID 19764996)
- S 1 (combination) promotes the reaction [temsirolimus results in increased apoptotic process] (PMID 19764996)
- S 1 (combination) results in increased apoptotic process (PMID 19764996)
- Sirolimus promotes the reaction [S 1 (combination) results in increased apoptotic process] (PMID 19764996)
- temsirolimus promotes the reaction [S 1 (combination) results in increased apoptotic process] (PMID 19764996)
- S 1 (combination) promotes the reaction [Sirolimus results in decreased cell population proliferation] (PMID 19764996)
- S 1 (combination) promotes the reaction [temsirolimus results in decreased cell population proliferation] (PMID 19764996)
- S 1 (combination) results in decreased cell population proliferation (PMID 19764996)
- S 1 (combination) results in decreased cell population proliferation, in Thoracic Cavity (PMID 21079960)
- Sirolimus promotes the reaction [S 1 (combination) results in decreased cell population proliferation] (PMID 19764996)
- temsirolimus promotes the reaction [S 1 (combination) results in decreased cell population proliferation] (PMID 19764996)
